Receptor: GABRG2
Organism: Homo sapiens
Protein name: Gamma-aminobutyric acid receptor subunit gamma-2

Ligands in cell-cell communication lists:
- gamma-Aminobutyric acid: listed by MEBOCOST, MetaLinksDB; metabolite receptor; metabolite activation; score 981; PMID 22253714, 27367160, 30695556
- Diazepam: listed by MetaLinksDB; metabolite activation; score 969
- GABA (made or released through GAD1+GAD2+SLC32A1): listed by NeuronChatDB; Neurotransmitter
- NPTN (Neuroplastin): listed by NicheNet v1; predicted